RECON1: Transport, Extracellular (part 2 of 3)
Organism: Homo sapiens
511 reactions and 194 genes.

- ATP [cytosol] + L-Glutamate [cytosol] + H2O [cytosol] → ADP [cytosol] + L-Glutamate [extracellular space] + H+ [cytosol] + Phosphate [cytosol]. L-glutamate secretion via secretory vesicle (ATP driven) (EC 3.6.3.21), encoded by SLC17A8 or SLC17A6 or SLC17A7.
- ATP [cytosol] + H2O [cytosol] + 2 Potassium [extracellular space] + 3 Sodium [cytosol] → ADP [cytosol] + H+ [cytosol] + 2 Potassium [cytosol] + 3 Sodium [extracellular space] + Phosphate [cytosol]. Na+/K+ exchanging ATPase (EC 3.6.3.9), encoded by (ATP1A1 and ATP1B3) or (ATP1B4 and ATP1A4) or (ATP1B4 and ATP1A1) or (ATP1A1 and ATP1B1) or (ATP1B2 and ATP1A1) or (ATP1B2 and ATP1A2) or (ATP1B1 and ATP1A3) or (ATP1A2 and ATP1B4) or (ATP1B1 and ATP1A2) or (ATP1A3 and ATP1B2) or (ATP1B1 and ATP1A4).
- 2 Potassium [cytosol] + 2 Sodium [extracellular space] + Serotonin [extracellular space] ⇌ 2 Potassium [extracellular space] + 2 Sodium [cytosol] + Serotonin [cytosol]. SRTNt6 LPAREN 2 RPAREN r, encoded by SLC6A4.
- Serotonin [extracellular space] ⇌ Serotonin [cytosol]. Serotonin uniport, encoded by SLC22A2 or SLC22A2 or SLC22A1.
- ATP [cytosol] + 3 Glycine [cytosol] + H2O [cytosol] → ADP [cytosol] + 3 Glycine [extracellular space] + H+ [cytosol] + Phosphate [cytosol]. Glycine secretion via secretory vesicle (ATP driven), encoded by SLC32A1.
- Glycine [extracellular space] + H+ [extracellular space] ⇌ Glycine [cytosol] + H+ [cytosol]. Glycine reversible transport via proton symport, encoded by SLC36A1.
- Glycine [cytosol] + D-Serine [extracellular space] ⇌ Glycine [extracellular space] + D-Serine [cytosol]. D-Serine/Glycine reversible exchange, encoded by SLC7A10 and SLC3A2.
- Glycine [extracellular space] + Sodium [extracellular space] → Glycine [cytosol] + Sodium [cytosol]. Glycine transport via sodium symport, encoded by SLC6A14 or SLC38A4 or SLC38A2 or SLC38A1.
- Glycine [cytosol] + L-Threonine [extracellular space] ⇌ Glycine [extracellular space] + L-Threonine [cytosol]. L-threonine/glycine reversible exchange, encoded by SLC7A10 and SLC3A2.
- H+ [cytosol] + 2 Sodium [extracellular space] + L-Serine [extracellular space] ⇌ H+ [extracellular space] + 2 Sodium [cytosol] + L-Serine [cytosol]. Serine transport (Na, H coupled), encoded by SLC38A5.
- Sodium [extracellular space] + L-Serine [cytosol] + L-Threonine [extracellular space] → Sodium [cytosol] + L-Serine [extracellular space] + L-Threonine [cytosol]. L-serine/L-threonine Na-dependent exchange (Thr-L in), encoded by SLC1A5 or SLC1A4.
- L-Lysine [cytosol] + Sodium [extracellular space] + L-Serine [extracellular space] → L-Lysine [extracellular space] + Sodium [cytosol] + L-Serine [cytosol]. Serine/Lysine Na-dependent exchange (Ser in), encoded by SLC7A7 and SLC3A1.
- L-Lysine [extracellular space] + Sodium [extracellular space] → L-Lysine [cytosol] + Sodium [cytosol]. L-lysine transport in via sodium symport, encoded by SLC6A14 or SLC22A5.
- L-Arginine [extracellular space] + L-Lysine [cytosol] → L-Arginine [cytosol] + L-Lysine [extracellular space]. Arginine/Lysine exchanger (Arg in), encoded by SLC7A6 and SLC3A2.
- L-Lysine [extracellular space] → L-Lysine [cytosol]. LYStiDF, encoded by SLC7A2 or SLC7A3 or SLC7A1 or SLC38A4.
- Sodium [extracellular space] + L-Serine [extracellular space] → Sodium [cytosol] + L-Serine [cytosol]. L-serine via sodium symport, encoded by SLC38A1 or SLC38A2 or SLC6A14 or SLC38A4.
- Sodium [extracellular space] + L-Threonine [extracellular space] → Sodium [cytosol] + L-Threonine [cytosol]. L-threonine  via sodium symport, encoded by SLC38A2 or SLC6A14 or SLC38A1.
- L-Asparagine [extracellular space] + Sodium [extracellular space] → L-Asparagine [cytosol] + Sodium [cytosol]. L-asparagine transport in via sodium symport, encoded by SLC38A1 or SLC38A2 or SLC6A14 or SLC38A4.
- L-Alanine [extracellular space] + Sodium [extracellular space] → L-Alanine [cytosol] + Sodium [cytosol]. Alanine-Sodium symporter, encoded by SLC6A14 or SLC38A4 or SLC7A3 or SLC38A2 or SLC7A2 or SLC38A1 or SLC7A1.
- 3 5-Hydroxy-L-tryptophan [cytosol] + 2 ATP [cytosol] + 2 H2O [cytosol] → 3 5-Hydroxy-L-tryptophan [extracellular space] + 2 ADP [cytosol] + 2 H+ [cytosol] + 2 Phosphate [cytosol]. 5-hydroxy-L-tryptophan secretion via secretory vesicle (ATP driven), encoded by SLC18A1 or SLC18A2.
- 6 beta hydroxy testosterone [cytosol] ⇌ 6 beta hydroxy testosterone [extracellular space]. Hydroxylated testosterone transport, no gene assigned.
- 3-Methylimidazoleacetic acid [cytosol] ⇌ 3-Methylimidazoleacetic acid [extracellular space]. 3MLDA extracellular transport via diffusion, no gene assigned.
- 1 Methylnicotinamide [cytosol] + ATP [cytosol] + H2O [cytosol] → 1 Methylnicotinamide [extracellular space] + ADP [cytosol] + H+ [cytosol] + Phosphate [cytosol]. N1-Methylnicotinamide transport, no gene assigned.
- 2,4 dihydroxy nitrophenol [extracellular space] ⇌ 2,4 dihydroxy nitrophenol [cytosol]. Xenobiotic transport, no gene assigned.
- 24R,25-Dihyoxyvitamin D2 [cytosol] → 24R,25-Dihyoxyvitamin D2 [extracellular space]. 24,25-Dihydroxyvitamin D2 transport from cytoplasm, no gene assigned.
- 24R,25-Dihydroxyvitamin D3 [cytosol] → 24R,25-Dihydroxyvitamin D3 [extracellular space]. 24,25-Dihydroxyvitamin D3 transport from cytoplasm, no gene assigned.
- L Arabinitol [cytosol] → L Arabinitol [extracellular space]. L arabinitol transport via passive diffusion, no gene assigned.
- Acetoacetate [extracellular space] + H+ [extracellular space] ⇌ Acetoacetate [cytosol] + H+ [cytosol]. Acetoacetate transport via proton symport, encoded by SLC16A1 or SLC16A7.
- Acetaldehyde [extracellular space] ⇌ Acetaldehyde [cytosol]. Acetaldehyde reversible transport, no gene assigned.
- Acetyl-CoA [cytosol] ⇌ Acetyl-CoA [golgi apparatus]. Acetyl-coa transport, encoded by SLC33A1.
- Acetone [extracellular space] + H+ [extracellular space] ⇌ Acetone [cytosol] + H+ [cytosol]. Acetone transport via proton symport, encoded by SLC16A3 or SLC16A7 or SLC16A1.
- Type IIIA glycolipid [extracellular space] ⇌ Type IIIA glycolipid [cytosol]. Blood group intracellular transport, no gene assigned.
- Type IIIAb [extracellular space] ⇌ Type IIIAb [cytosol]. Blood group intracellular transport, no gene assigned.
- Acetate [extracellular space] + H+ [extracellular space] ⇌ Acetate [cytosol] + H+ [cytosol]. Acetate reversible transport via proton symport, no gene assigned.
- Adenine [extracellular space] ⇌ Adenine [cytosol]. Adenine transport via diffusion, encoded by SLC29A2.
- 3 Acetylcholine [cytosol] + 2 ATP [cytosol] + 2 H2O [cytosol] → 3 Acetylcholine [extracellular space] + 2 ADP [cytosol] + 2 H+ [cytosol] + 2 Phosphate [cytosol]. Acetylcholine secretion via secretory vesicle (ATP driven), encoded by SLC18A3.
- Adenosine [extracellular space] ⇌ Adenosine [cytosol]. Adenosine facilated transport in cytosol, encoded by SLC29A1 or SLC29A2.
- Adenosine [extracellular space] + Sodium [extracellular space] → Adenosine [cytosol] + Sodium [cytosol]. Adenosine transport (Na/Adn cotransport), encoded by SLC28A3 or SLC28A1 or SLC28A2 or SLC28A1.
- Adenosine [extracellular space] + 2 Sodium [extracellular space] → Adenosine [cytosol] + 2 Sodium [cytosol]. Adenosine transport (1:2 Na/Adn cotransport), encoded by SLC28A3.
- Sialyl (1,3) sialyl (2,6) galactosylgloboside (homo sapiens) [cytosol] ⇌ Sialyl (1,3) sialyl (2,6) galactosylgloboside (homo sapiens) [extracellular space]. ACN13ACNGALGBSIDEte, no gene assigned.
- Sialyl (2,3) sialyl (2,6) galactosylgloboside (homo sapiens) [cytosol] ⇌ Sialyl (2,3) sialyl (2,6) galactosylgloboside (homo sapiens) [extracellular space]. ACN23ACNGALGBSIDEte, no gene assigned.
- ADPribose [extracellular space] → ADPribose [cytosol]. ADPribose transport, encoded by CD38.
- 3',8'-LD1 [extracellular space] ⇌ 3',8'-LD1 [cytosol]. Blood group intracellular transport, no gene assigned.
- Disialyl galactosylgloboside (homo sapiens) [cytosol] ⇌ Disialyl galactosylgloboside (homo sapiens) [extracellular space]. ACNACNGALGBSIDEte, no gene assigned.
- 3 Adrenaline [cytosol] + 2 ATP [cytosol] + 2 H2O [cytosol] → 2 ADP [cytosol] + 3 Adrenaline [extracellular space] + 2 H+ [cytosol] + 2 Phosphate [cytosol]. Adrenaline secretion via secretory vesicle (ATP driven), encoded by SLC18A1 or SLC18A2.
- VI3NeuAc-nLc6Cer [extracellular space] ⇌ VI3NeuAc-nLc6Cer [cytosol]. Blood group intracellular transport, no gene assigned.
- Aflatoxin c [extracellular space] ⇌ Aflatoxin c [cytosol]. Xenobiotic transport, no gene assigned.
- 2-Oxoglutarate [extracellular space] + 3 Sodium [extracellular space] ⇌ 2-Oxoglutarate [cytosol] + 3 Sodium [cytosol]. AKG transport via sodium symport, encoded by SLC13A3 or SLC13A3.
- Aldstrn c [cytosol] ⇌ Aldstrn c [extracellular space]. Aldosterone transport, no gene assigned.
- Etiocholan-3alpha-ol-17-one 3-glucuronide [cytosol] + ATP [cytosol] + H2O [cytosol] → ADP [cytosol] + Etiocholan-3alpha-ol-17-one 3-glucuronide [extracellular space] + H+ [cytosol] + Phosphate [cytosol]. Glucuronidated compound transport, encoded by ABCC1.
- Androsterone glucuronide [cytosol] + ATP [cytosol] + H2O [cytosol] → ADP [cytosol] + Androsterone glucuronide [extracellular space] + H+ [cytosol] + Phosphate [cytosol]. Glucuronidated compound transport, encoded by ABCC1.
- Andrstrn c [extracellular space] ⇌ Andrstrn c [cytosol]. Androsterone transport, no gene assigned.
- Antipyrene c [extracellular space] ⇌ Antipyrene c [cytosol]. Xenobiotic transport, no gene assigned.
- Alpha-Pinene-oxide [extracellular space] ⇌ Alpha-Pinene-oxide [cytosol]. Xenobiotic transport, no gene assigned.
- (+)-alpha-Pinene [extracellular space] ⇌ (+)-alpha-Pinene [cytosol]. Xenobiotic transport, no gene assigned.
- 20alpha-Hydroxyprogesterone [extracellular space] ⇌ 20alpha-Hydroxyprogesterone [cytosol]. Hydroxyprogesterone transport, no gene assigned.
- Aquacob(III)alamin [extracellular space] → Aquacob(III)alamin [cytosol]. Aquacob(III)alamin uptake, no gene assigned.
- L-Arabinose [extracellular space] ⇌ L-Arabinose [cytosol]. L arabinoase extracellular transport, no gene assigned.
- L-Arginine [extracellular space] + Sodium [extracellular space] → L-Arginine [cytosol] + Sodium [cytosol]. L-arginine transport in via sodium symport, encoded by SLC6A14.
- Alpha-Tocopherol [extracellular space] → Alpha-Tocopherol [cytosol]. Alpha-Tocopherol (Vit. E) transport, no gene assigned.
- Alpha-Tocotrienol [extracellular space] → Alpha-Tocotrienol [cytosol]. Alpha-tocotrienol (Vit. E) transport, no gene assigned.
- 3 Beta-Alanine [cytosol] + ATP [cytosol] + H2O [cytosol] → ADP [cytosol] + 3 Beta-Alanine [extracellular space] + H+ [cytosol] + Phosphate [cytosol]. B-alanine secretion via secretory vesicle (ATP driven), encoded by SLC32A1.
- (R)-3-Hydroxybutanoate [extracellular space] + H+ [extracellular space] ⇌ (R)-3-Hydroxybutanoate [cytosol] + H+ [cytosol]. (R)-3-Hydroxybutanoate transport via H+ symport, no gene assigned.
- Calcitroic acid (D3) [cytosol] → Calcitroic acid (D3) [extracellular space]. Calcitroic acid transport from cytosol, no gene assigned.
- Cys Gly [extracellular space] + 2 H+ [extracellular space] → Cys Gly [cytosol] + 2 H+ [cytosol]. Cys-Gly transport in via proton symport, encoded by SLC15A2.
- 3',5'-Cyclic GMP [cytosol] + ATP [cytosol] + H2O [cytosol] → 3',5'-Cyclic GMP [extracellular space] + ADP [cytosol] + H+ [cytosol] + Phosphate [cytosol]. CGMP transport (ATP-dependent), encoded by ABCC5 or ABCC4 or ABCC5.
- Choline [extracellular space] + Sodium [extracellular space] ⇌ Choline [cytosol] + Sodium [cytosol]. Choline, sodium cotransport, encoded by SLC5A7.
- Choline [extracellular space] ⇌ Choline [cytosol]. Choline uniport, encoded by SLC22A5 or SLC22A2 or SLC22A2.
- ATP [cytosol] + Chsterol c [cytosol] + H2O [cytosol] → ADP [cytosol] + Chsterol c [extracellular space] + H+ [cytosol] + Phosphate [cytosol]. Cholesterol efflux (ATP depedent), encoded by ABCA1.
- Citrate [extracellular space] + 2 Sodium [extracellular space] ⇌ Citrate [cytosol] + 2 Sodium [cytosol]. Citrate transport via sodium symport, encoded by SLC13A2.
- Citrate [extracellular space] + 4 Sodium [extracellular space] ⇌ Citrate [cytosol] + 4 Sodium [cytosol]. Citrate transport via sodium symport, encoded by SLC13A5.
- Cytosine [extracellular space] ⇌ Cytosine [cytosol]. Cytosine transport via facilated diffusion, encoded by SLC29A2.
- Chondroitin sulfate A (GalNAc4S-GlcA) proteoglycan [golgi apparatus] → Chondroitin sulfate A (GalNAc4S-GlcA) proteoglycan [extracellular space]. Chondroitin sulfate A transport, golgi to extracellular, no gene assigned.
- Chondroitin sulfate B / dermatan sulfate (IdoA2S-GalNAc4S) proteoglycan [golgi apparatus] → Chondroitin sulfate B / dermatan sulfate (IdoA2S-GalNAc4S) proteoglycan [extracellular space]. Chondroitin sulfate B transport, golgi to extracellular, no gene assigned.
- Chondroitin sulfate C (GalNAc6S-GlcA) proteoglycan [golgi apparatus] → Chondroitin sulfate C (GalNAc6S-GlcA) proteoglycan [extracellular space]. Chondroitin sulfate C transport, golgi to extracellular, no gene assigned.
- Chondroitin sulfate D (GlcNAc6S-GlcA2S) proteoglycan [golgi apparatus] → Chondroitin sulfate D (GlcNAc6S-GlcA2S) proteoglycan [extracellular space]. Chondroitin sulfate D transport, golgi to extracellular, no gene assigned.
- Chondroitin sulfate E (GalNAc4,6diS-GlcA) proteoglycan [golgi apparatus] → Chondroitin sulfate E (GalNAc4,6diS-GlcA) proteoglycan [extracellular space]. Chondroitin sulfate E transport, golgi to extracellular, no gene assigned.
- Hydrogen cyanide [extracellular space] ⇌ Hydrogen cyanide [cytosol]. Cyanide transport via diffusion (extracellular to cytosol), no gene assigned.
- Cytidine [extracellular space] ⇌ Cytidine [cytosol]. Cytidine facilated transport in cytosol, encoded by SLC29A1 or SLC29A2.
- Cytidine [extracellular space] + Sodium [extracellular space] → Cytidine [cytosol] + Sodium [cytosol]. Cytidine transport in via sodium symport, encoded by SLC28A3 or SLC28A1 or SLC28A1.
- Cytidine [extracellular space] + 2 Sodium [extracellular space] → Cytidine [cytosol] + 2 Sodium [cytosol]. Cytidine transport (1:2 Na/cytd cotransport), encoded by SLC28A3.
- Deoxyinosine [extracellular space] ⇌ Deoxyinosine [cytosol]. Deoxyinosine transport via diffusion, no gene assigned.
- Dihomo-gamma-linolenic acid (n-6) [extracellular space] ⇌ Dihomo-gamma-linolenic acid (n-6) [cytosol]. Fatty acid transport via diffusion, no gene assigned.
- Dmantipyrine c [extracellular space] ⇌ Dmantipyrine c [cytosol]. Xenobiotic transport, no gene assigned.
- 2,6 dimethylheptanoyl carnitine [cytosol] ⇌ 2,6 dimethylheptanoyl carnitine [extracellular space]. 2,6 dimethylheptanoyl carnitine transport, no gene assigned.
- Biotin [extracellular space] + H+ [extracellular space] ⇌ Biotin [cytosol] + H+ [cytosol]. Biotin uptake, encoded by SLC16A1.
- ATP [cytosol] + Biotin [extracellular space] + H2O [cytosol] + 2 Sodium [extracellular space] → ADP [cytosol] + Biotin [cytosol] + H+ [cytosol] + 2 Sodium [cytosol] + Phosphate [cytosol]. Biotin transport via sodium symport, encoded by SLC5A6.
- Biotin [extracellular space] + H+ [cytosol] → Biotin [cytosol] + H+ [extracellular space]. Biotin uptake (antiport), encoded by SLC19A3.
- Butyrate (n-C4:0) [extracellular space] + H+ [extracellular space] ⇌ Butyrate (n-C4:0) [cytosol] + H+ [cytosol]. Butyrate transport via proton symport, reversible, encoded by SLC16A1.
- Beta-Tocopherol [extracellular space] → Beta-Tocopherol [cytosol]. Beta-Tocopherol (Vit. E) transport, no gene assigned.
- Benzoate [extracellular space] ⇌ Benzoate [cytosol]. Benzoate transport (diffusion), no gene assigned.
- ATP [cytosol] + CAMP [cytosol] + H2O [cytosol] → ADP [cytosol] + CAMP [extracellular space] + H+ [cytosol] + Phosphate [cytosol]. CAMP transport (ATP-dependent), encoded by ABCC4 or ABCC5 or ABCC5.
- Beta-Carotene [extracellular space] ⇌ Beta-Carotene [cytosol]. Beta-carotene transport via diffusion, no gene assigned.
- (-)-trans-carveol [extracellular space] ⇌ (-)-trans-carveol [cytosol]. Xenobiotic transport, no gene assigned.
- Clupanodonic acid [extracellular space] ⇌ Clupanodonic acid [cytosol]. Fatty acid transport via diffusion, no gene assigned.
- CO2 [extracellular space] ⇌ CO2 [cytosol]. CO2 transporter via diffusion, no gene assigned.
- Coumarin; 2H-1-Benzopyran-2-one [extracellular space] ⇌ Coumarin; 2H-1-Benzopyran-2-one [cytosol]. Xenobiotic transport, no gene assigned.
- Carbon monoxide [cytosol] ⇌ Carbon monoxide [extracellular space]. CO transporter via diffusion, no gene assigned.
- Creatine cytosol [extracellular space] + 2 Sodium [extracellular space] ⇌ Creatine cytosol [cytosol] + 2 Sodium [cytosol]. CREATt4 LPAREN 2 RPAREN r, encoded by SLC6A8 or SLC6A10P.
- Ceramide 1-phosphate [cytosol] ⇌ Ceramide 1-phosphate [extracellular space]. Crmp hs transport, no gene assigned.
- Docosa-4,7,10,13,16-pentaenoic acid (n-6) [extracellular space] ⇌ Docosa-4,7,10,13,16-pentaenoic acid (n-6) [cytosol]. Fatty acid transport via diffusion, no gene assigned.
- Deoxycytidine [extracellular space] ⇌ Deoxycytidine [cytosol]. Deoxycytidine transport via diffusion, no gene assigned.
- Debrisoquine c [extracellular space] ⇌ Debrisoquine c [cytosol]. DEBRISOQUINEt, encoded by SLC22A2 or SLC22A2.
- Chenodeoxyglycocholate [extracellular space] ⇌ Chenodeoxyglycocholate [cytosol]. Bile acid intracellular transport, no gene assigned.
- Deoxyguanosine [extracellular space] ⇌ Deoxyguanosine [cytosol]. Deoyguanosine transport via diffusion, no gene assigned.
- Dehydroascorbate [extracellular space] ⇌ Dehydroascorbate [cytosol]. Dehydroascorbate transport (uniport), encoded by SLC2A1 or SLC2A3 or SLC2A4.
- Digalactosylceramidesulfate [cytosol] ⇌ Digalactosylceramidesulfate [extracellular space]. Transport of Digalactosylceramidesulfate, no gene assigned.
- Eicosatetranoic acid [extracellular space] ⇌ Eicosatetranoic acid [cytosol]. Fatty acid transport via diffusion, no gene assigned.
- Elaidic acid [extracellular space] ⇌ Elaidic acid [cytosol]. Fatty acid transport via diffusion, no gene assigned.
- ATP [cytosol] + 16-Glucuronide-estriol [cytosol] + H2O [cytosol] → ADP [cytosol] + 16-Glucuronide-estriol [extracellular space] + H+ [cytosol] + Phosphate [cytosol]. Glucuronidated compound transport, encoded by ABCC1.
- ATP [cytosol] + Estrone 3-glucosiduronic acid [cytosol] + H2O [cytosol] → ADP [cytosol] + Estrone 3-glucosiduronic acid [extracellular space] + H+ [cytosol] + Phosphate [cytosol]. ABC transporter, encoded by ABCC3 or ABCC3 or ABCC3.
- Estrone 3-sulfate [extracellular space] + 2 Sodium [extracellular space] → Estrone 3-sulfate [cytosol] + 2 Sodium [cytosol]. Estrone-3-sulfate transport via sodium cotransport, encoded by SLC10A1.
- Ethanol [extracellular space] ⇌ Ethanol [cytosol]. Ethanol reversible transport, no gene assigned.
- Dopamine 3-O-sulfate [cytosol] → Dopamine 3-O-sulfate [extracellular space]. Dopamine 3-0-sulfate transport (diffusion), no gene assigned.
- Deoxyribose [extracellular space] ⇌ Deoxyribose [cytosol]. Deoxyribose transport via diffusion, no gene assigned.
- Deoxyuridine [extracellular space] ⇌ Deoxyuridine [cytosol]. Deoxyuridine transport via diffusion, no gene assigned.
- D-3-Amino-isobutanoate [cytosol] → D-3-Amino-isobutanoate [extracellular space]. D-3-amino-isobutyrate transport, no gene assigned.
- H+ [extracellular space] + D-Lactate [extracellular space] ⇌ H+ [cytosol] + D-Lactate [cytosol]. D lactate transport via proton symport, encoded by SLC16A3 or SLC16A8 or SLC16A7 or SLC16A1.
- 8,9 epxoy aflatoxin B1 [extracellular space] ⇌ 8,9 epxoy aflatoxin B1 [cytosol]. Xenobiotic transport, no gene assigned.
- Hydroxylated ebastine [extracellular space] ⇌ Hydroxylated ebastine [cytosol]. Xenobiotic transport, no gene assigned.
- Ebastine c [extracellular space] ⇌ Ebastine c [cytosol]. Xenobiotic transport, no gene assigned.
- L-Arginine [extracellular space] → L-Arginine [cytosol]. ARGtiDF, encoded by SLC7A3 or SLC7A2 or SLC38A4 or SLC7A1.
- L-Ascorbate [extracellular space] ⇌ L-Ascorbate [cytosol]. L-ascorbate transport via facilitated diffusion, no gene assigned.
- L-Ascorbate [extracellular space] + Sodium [extracellular space] ⇌ L-Ascorbate [cytosol] + Sodium [cytosol]. L-ascorbate transport via proton symport, encoded by SLC23A1 or SLC23A1 or SLC23A2 or SLC23A2.
- L-Lactate [extracellular space] + Sodium [extracellular space] ⇌ L-Lactate [cytosol] + Sodium [cytosol]. L-lactate reversible transport via sodium symport, no gene assigned.
- H+ [extracellular space] + L-Lactate [extracellular space] ⇌ H+ [cytosol] + L-Lactate [cytosol]. L lactate reversible transport via proton symport, encoded by SLC16A8 or SLC16A3 or SLC16A1 or SLC16A7.
- Ley glycolipid [extracellular space] ⇌ Ley glycolipid [cytosol]. Blood group intracellular transport, no gene assigned.
- V3Fuc,III3Fuc-nLc6Cer [extracellular space] ⇌ V3Fuc,III3Fuc-nLc6Cer [cytosol]. Blood group intracellular transport, no gene assigned.
- (Gal)4 (Glc)1 (GlcNAc)3 (LFuc)3 (Cer)1 [extracellular space] ⇌ (Gal)4 (Glc)1 (GlcNAc)3 (LFuc)3 (Cer)1 [cytosol]. Blood group intracellular transport, no gene assigned.
- (Gal)3 (Glc)1 (GlcNAc)2 (LFuc)3 (Cer)1 [extracellular space] ⇌ (Gal)3 (Glc)1 (GlcNAc)2 (LFuc)3 (Cer)1 [cytosol]. Blood group intracellular transport, no gene assigned.
- Leb glycolipid [extracellular space] ⇌ Leb glycolipid [cytosol]. Blood group intracellular transport, no gene assigned.
- Lacto-N-fucopentaosyl III ceramide [extracellular space] ⇌ Lacto-N-fucopentaosyl III ceramide [cytosol]. Blood group intracellular transport, no gene assigned.
- (Gal)3 (Glc)1 (GlcNAc)1 (LFuc)2 (Cer)1 [extracellular space] ⇌ (Gal)3 (Glc)1 (GlcNAc)1 (LFuc)2 (Cer)1 [cytosol]. Blood group intracellular transport, no gene assigned.
- Fucosyl galactosylgloboside (homo sapiens) [cytosol] ⇌ Fucosyl galactosylgloboside (homo sapiens) [extracellular space]. Transport of Fucosyl Galactosylgloboside, no gene assigned.
- Fe2+ [extracellular space] → Fe2+ [cytosol]. Iron  II  transport, no gene assigned.
- D-Fructose [extracellular space] ⇌ D-Fructose [cytosol]. D-fructose transport in via uniport, encoded by SLC2A5 or SLC2A2 or SLC2A7 or SLC2A11 or SLC2A8.
- D-Fructose [extracellular space] + Sodium [extracellular space] ⇌ D-Fructose [cytosol] + Sodium [cytosol]. D-fructose transport  via sodium cotransport, encoded by SLC5A9.
- III3Fuc-nLc6Cer [extracellular space] ⇌ III3Fuc-nLc6Cer [cytosol]. Blood group intracellular transport, no gene assigned.
- Lea glycolipid [extracellular space] ⇌ Lea glycolipid [cytosol]. Blood group intracellular transport, no gene assigned.
- (Gal)2 (GalNAc)1 (Glc)1 (GlcNAc)1 (LFuc)2 (Cer)1 [extracellular space] ⇌ (Gal)2 (GalNAc)1 (Glc)1 (GlcNAc)1 (LFuc)2 (Cer)1 [cytosol]. Blood group intracellular transport, no gene assigned.
- IV3-a-NeuAc,III3-a-Fuc-nLc4Cer [extracellular space] ⇌ IV3-a-NeuAc,III3-a-Fuc-nLc4Cer [cytosol]. Blood group intracellular transport, no gene assigned.
- IV3-a-Neu5Ac,III4-a-Fuc-Lc4Cer [extracellular space] ⇌ IV3-a-Neu5Ac,III4-a-Fuc-Lc4Cer [cytosol]. Blood group intracellular transport, no gene assigned.
- (Gal)3 (Glc)1 (GlcNAc)1 (LFuc)1 (Cer)1 [extracellular space] ⇌ (Gal)3 (Glc)1 (GlcNAc)1 (LFuc)1 (Cer)1 [cytosol]. Blood group intracellular transport, no gene assigned.
- (Gal)4 (Glc)1 (GlcNAc)2 (LFuc)1 (Cer)1 [extracellular space] ⇌ (Gal)4 (Glc)1 (GlcNAc)2 (LFuc)1 (Cer)1 [cytosol]. Blood group intracellular transport, no gene assigned.
- Globoside (homo sapiens) [cytosol] ⇌ Globoside (homo sapiens) [extracellular space]. Globoside transport, no gene assigned.
- (Gal)6 (Glc)1 (GlcNAc)3 (LFuc)2 (Cer)1 [extracellular space] ⇌ (Gal)6 (Glc)1 (GlcNAc)3 (LFuc)2 (Cer)1 [cytosol]. Blood group intracellular transport, no gene assigned.
- Gal-Gal-Gal-Gal-Gal-Glc-Cer (homo sapiens) [cytosol] ⇌ Gal-Gal-Gal-Gal-Gal-Glc-Cer (homo sapiens) [extracellular space]. Transport of Gal-Gal-Gal-Gal-Gal-Glc-Cer, no gene assigned.
- GD1beta (homo sapiens) [cytosol] ⇌ GD1beta (homo sapiens) [extracellular space]. Gd1b2 hs transport, no gene assigned.
- GD1c (homo sapiens) [cytosol] ⇌ GD1c (homo sapiens) [extracellular space]. Gd1c hs  transport, no gene assigned.
- D-Galactose [extracellular space] ⇌ D-Galactose [cytosol]. Galactose transport (uniport), encoded by SLC2A2 or SLC2A1 or SLC2A3 or SLC2A10 or SLC2A8.
- D-Galactose [extracellular space] + 2 H+ [extracellular space] ⇌ D-Galactose [cytosol] + 2 H+ [cytosol]. D-galactose transport  via proton symport, encoded by SLC5A1.
- D-Galactose [extracellular space] + Sodium [extracellular space] ⇌ D-Galactose [cytosol] + Sodium [cytosol]. Galactose transport via sodium symport, encoded by SLC5A9.
- D-Galactose [extracellular space] + 2 Sodium [extracellular space] ⇌ D-Galactose [cytosol] + 2 Sodium [cytosol]. Galactose transport via sodium symport, encoded by SLC5A1.
- Glycochenodeoxycholate [extracellular space] ⇌ Glycochenodeoxycholate [cytosol]. Bile acid intracellular transport, no gene assigned.
- D-Glucosamine [extracellular space] ⇌ D-Glucosamine [cytosol]. Glucosamine transport (uniport), encoded by SLC2A4 or SLC2A1 or SLC2A2.
- D-Glucose [endoplasmic reticulum] → D-Glucose [extracellular space]. Glucose transport via membrane vesicle, no gene assigned.
- D-Glucose [extracellular space] + 2 Sodium [extracellular space] ⇌ D-Glucose [cytosol] + 2 Sodium [cytosol]. Glucose transport via sodium symport, encoded by SLC5A1.
- D-Glucose [extracellular space] ⇌ D-Glucose [cytosol]. Glucose transport  uniport, encoded by SLC2A6 or SLC2A11 or SLC2A10 or SLC2A4 or SLC2A1 or SLC2A14 or SLC2A12 or SLC2A3 or SLC2A9 or SLC2A9 or SLC2A8 or SLC2A2 or SLC2A7.
- D-Glucose [extracellular space] + 2 H+ [extracellular space] ⇌ D-Glucose [cytosol] + 2 H+ [cytosol]. D-glucose transport in via proton symport, encoded by SLC5A1.
- D-Glucose [extracellular space] + H+ [extracellular space] ⇌ D-Glucose [cytosol] + H+ [cytosol]. D-glucose transport in via proton symport, encoded by SLC5A2.
- D-Glucose [extracellular space] + Sodium [extracellular space] ⇌ D-Glucose [cytosol] + Sodium [cytosol]. Glucose transport via sodium symport, encoded by SLC5A2 or SLC5A12 or SLC5A10 or SLC5A3 or SLC5A9.
- GP1c alpha (homo sapiens) [cytosol] ⇌ GP1c alpha (homo sapiens) [extracellular space]. Gp1calpha hs transport, no gene assigned.
- GP1c (homo sapiens) [cytosol] ⇌ GP1c (homo sapiens) [extracellular space]. Gp1c hs transport, no gene assigned.
- GQ1balpha (homo sapiens) [cytosol] ⇌ GQ1balpha (homo sapiens) [extracellular space]. Gq1balpha hs transport, no gene assigned.
- GQ1b (homo sapiens) [cytosol] ⇌ GQ1b (homo sapiens) [extracellular space]. Gq1b hs transport, no gene assigned.
- Guanosine [extracellular space] ⇌ Guanosine [cytosol]. Guanosine facilated transport in cytosol, encoded by SLC29A2 or SLC29A1.
- Guanosine [extracellular space] + Sodium [extracellular space] → Guanosine [cytosol] + Sodium [cytosol]. Guanosine transport in via sodium symport, encoded by SLC28A2 or SLC28A3.
- Guanosine [extracellular space] + 2 Sodium [extracellular space] → Guanosine [cytosol] + 2 Sodium [cytosol]. Guanosine transport in via sodium (1:2) symport, encoded by SLC28A3.
- Glycine betaine [extracellular space] + 2 Sodium [extracellular space] ⇌ Glycine betaine [cytosol] + 2 Sodium [cytosol]. GLYBt4 LPAREN 2 RPAREN r, encoded by SLC6A12.
- GT1a (homo sapiens) [cytosol] ⇌ GT1a (homo sapiens) [extracellular space]. Gt1a hs transport, no gene assigned.
- (S)-Glycerate [cytosol] → (S)-Glycerate [extracellular space]. L-glycerate export, no gene assigned.
- Glycerol [cytosol] ⇌ Glycerol [extracellular space]. Glycerol transport via channel, no gene assigned.
- Gal-GlcNAc-Gal globoside (homo sapiens) [cytosol] ⇌ Gal-GlcNAc-Gal globoside (homo sapiens) [extracellular space]. Transport of Gal-GlcNac-Gal Globoside, no gene assigned.
- Guanine [extracellular space] ⇌ Guanine [cytosol]. Guanine transport, encoded by SLC29A2.
- Hydrogen peroxide [extracellular space] ⇌ Hydrogen peroxide [cytosol]. Hydrogen peroxide transport via diffusion, no gene assigned.
- H2O [extracellular space] ⇌ H2O [cytosol]. H2O transport via diffusion, encoded by SLC5A1.
- Hexacosanoate n C260 [extracellular space] ⇌ Hexacosanoate n C260 [cytosol]. Fatty acid transport via diffusion, no gene assigned.
- L-Histidine [extracellular space] + Sodium [extracellular space] → L-Histidine [cytosol] + Sodium [cytosol]. L-histidine transport in via sodium symport, encoded by SLC6A14 or SLC38A2.
- H+ [cytosol] + L-Histidine [extracellular space] + 2 Sodium [extracellular space] ⇌ H+ [extracellular space] + L-Histidine [cytosol] + 2 Sodium [cytosol]. Histidine transport (Na, H coupled), encoded by SLC38A3.
- L-Histidine [extracellular space] → L-Histidine [cytosol]. L-histidine transport via diffusion (extracellular to cytosol), encoded by SLC38A4.
- Umbelliferone; 7-Hydroxy-2H-1-Benzopyran-2-one [extracellular space] ⇌ Umbelliferone; 7-Hydroxy-2H-1-Benzopyran-2-one [cytosol]. Xenobiotic transport, no gene assigned.
- L-Homoserine [extracellular space] + Sodium [extracellular space] → L-Homoserine [cytosol] + Sodium [cytosol]. L-homoserine via sodium symport, encoded by SLC7A3 or SLC7A2 or SLC7A1.
- 4-Hydroxyphenylacetate [cytosol] ⇌ 4-Hydroxyphenylacetate [extracellular space]. Hydroxyphenylacetate transport via diffusion, no gene assigned.
- Heptadecanoate C170 [extracellular space] ⇌ Heptadecanoate C170 [cytosol]. Fatty acid transport via diffusion, no gene assigned.